Reaction: Cob(I)yrinate a,c-diamide + FMN = FMNH2 + Cob(II)yrinate a,c diamide
Not balanced or not checked.

The same reaction in each source database:
- BiGG: FMN C17H19N4O9P + Cob(I)yrinate a,c-diamide = Reduced FMN + 3 H+ + Cob(II)yrinate a,c diamide

Names: CYRDAR2 2

Source identifiers: BiGG CYRDAR2_2
MetaNetX MNXR155421
